(-)-terpestacin biosynthetic gene cluster (FunBGCs FBGC00421)

Organism: Bipolaris maydis C5
Core enzymes: chimeric TS

Genes, in cluster order
- tpcB (COCHEDRAFT_1223366; EMD93703.1; 506 aa, -): cytochrome P450 monooxygenase TpcB
- tpcA (COCHEDRAFT_1171743; EMD93704.1; 704 aa, +): terpene synthase TpcA
- tpcD (COCHEDRAFT_1171747; EMD93705.1; 518 aa, +): FAD-linked oxidoreductase TpcD
- tpcE (388 aa, -): acetyltransferase TpcE
- tpcC (COCHEDRAFT_1212392; EMD93706.1; 525 aa, +): cytochrome P450 monooxygenase TpcC

References: PMID 29417814, doi:10.1021/acs.joc.7b03220